Kinetic measurements of one enzymatic reaction
Rhodococcus erythropolis: NDMA-dependent alcohol dehydrogenase (EC 1.1.99.36), P81747. Source: Nicotinoprotein (NADH-containing) alcohol dehydrogenase from Rhodococcus erythropolis DSM 1069: an efficient catalyst for coenzyme-independent oxidation of a broad spectrum of alcohols and the interconversion of alcohols and aldehydes (PMID 10784035).
  - forward direction; rate law Allosteric feedback inhibition; pH 7, 20 °C; Vmax/Km(1-Butanol) 9450 s^-1 g^-1, concentration(1-Butanol) 1e-06 to 0.2 M, Km(1-Butanol) 1e-05 M, Vmax 9.667e-05 mol s^-1 g^-1, concentration(N,N-Dimethyl-4-nitrosoaniline) 2.8e-05 M, Ki(1-Butanol) 6.8e-05 M

Reaction: 1-Butanol + N,N-Dimethyl-4-nitrosoaniline <-> Benzaldehyde + 4-(Hydroxylamino)-N,N-dimethylaniline (SABIO-RK)